Metagenomic genes mapped to methane metabolism pathway
Metagenomics revealing molecular profiling of community structure and metabolic pathways in natural hot springs of the Sikkim Himalaya. Nitish Sharma, et al. BMC Microbiol. 2020;20:246. PMC7418396, F3
